cell division inhibition protein DicB
KEGG ortholog K22304
Symbol: dicB

[Genes in model organisms]
  Escherichia coli K-12 MG1655: dicB
